Biosynthesis of gellan polysaccharide in Sphingomonas elodea ATCC 31461

Organism: Sphingomonas elodea ATCC 31461 (NCBI taxon 1081640)
Biosynthetic class: saccharide
Locus: AY217008.1
Annotation: completeness unknown, quality questionable.

Compounds
- gellan polysaccharide: bioactivity: biofilm

Genes, in cluster order
- gyrB (AAP57678.1): putative DNA gyrase subunit B
- AAP57679.1: hypothetical protein
- fhuA (AAP57680.1): putative ferrichrome-iron receptor. predicted role: transport
- AAP57681.1: conserved hypothetical protein
- AAP57682.1: putative acetyltransferase. predicted role: biosynthetic, additional
- AAP57683.1: conserved hypothetical protein
- gelQ (AAP57684.1): putative rhamnosyl transferase. predicted role: biosynthetic, additional; domains Glycos_transf_2
- gelI (AAP57685.1): GelI
- gelK (AAP57686.1): beta-1,4-glucuronosyltransferase. predicted role: biosynthetic, additional; domains Glyco_tran_28_C
- gelL (AAP57687.1): glucosyl transferase. predicted role: biosynthetic, additional; domains Glycos_transf_2
- gelJ (AAP57688.1): GelJ
- gelF (AAP57689.1): GelF
- gelD (AAP57690.1): putative polysaccharide export protein. predicted role: transport; domains Poly_export
- gelC (AAP57691.1): GelC. predicted role: biosynthetic, additional
- gelE (AAP57692.1): GelE. predicted role: biosynthetic, additional
- gelM (AAP57693.1): GelM
- gelN (AAP57694.1): GelN
- atrD (AAP57695.1): putative secretion protein. predicted role: transport
- atrB (AAP57696.1): putative secretion protein. predicted role: transport; domains Peptidase_C39
- gelB (AAP57697.1): glucosyl-isoprenylphosphate transferase. predicted role: biosynthetic, additional; domains Bac_transf
- rmlA (AAP57698.1): glucose-1-phosphate thymidylyltransferase. predicted role: biosynthetic, additional; domains NTP_transf_3
- rmlC (AAP57699.1): dTDP-6-deoxy-D-glucose-3,5-epimerase. predicted role: biosynthetic, additional; domains dTDP_sugar_isom
- rmlB (AAP57700.1): dTDP-D-glucose-4,6-dehydratase. predicted role: biosynthetic, additional; domain order NAD_binding_4
- rmlD (AAP57701.1): dTDP-6-deoxy-L-mannose-dehydrogenase. predicted role: biosynthetic, additional; domains RmlD_sub_bind, Polysacc_synt_2
- AAP57702.1: conserved hypothetical protein. predicted role: transport
- AAP57703.1: conserved hypothetical protein

References: PMID 14767675, PMID 15741740, PMID 16085866, PMID 11513745, PMID 18506441